Network: CYP11B2 deficiency in steroid hormone biosynthesis
KEGG network element N00774, Homo sapiens
Type: Variant

Definition:
Progesterone -- CYP21A2 >> CYP11B1 >> CYP11B2* // Aldosterone

Steps:
(1) Progesterone is processed by CYP21A2, then CYP11B1.
(2) The mutant CYP11B2* fails to convert the product of CYP11B1 to Aldosterone.

Variants:
1585v2 (CYP11B2*)  CYP11B2 deficiency

Metabolites:
Progesterone (C00410)
Aldosterone (C01780)

Genes:
CYP21A2; cytochrome P450 family 21 subfamily A member 2 (GeneID 1589)
CYP11B1; cytochrome P450 family 11 subfamily B member 1 (GeneID 1584)
CYP11B2; cytochrome P450 family 11 subfamily B member 2 (GeneID 1585)

Network maps:
Steroid hormone biosynthesis (nt06019)

Diseases:
Aldosterone synthase deficiency (H00258)

References:
Cohen T et al. Selective hypoaldosteronism in Iranian Jews: An autosomal recessive trait. Clin Genet 11:25-30 (1977) PMID:830445
Mitsuuchi Y et al. Congenitally defective aldosterone biosynthesis in humans: inactivation of the P-450C18 gene (CYP11B2) due to nucleotide deletion in CMO I deficient patients. Biochem Biophys Res Commun 190:864-9 (1993) PMID:8439335
